EC 1.5.1.15: methylenetetrahydrofolate dehydrogenase (NAD+) (BRENDA) (part 2 of 3)
Variants in Mus musculus: construction of a gene deletion mutant cell line, the cells can survive in liver and other tissues because the null defect is rescued by metabolites supplied by surrounding normal cells [Di Pietro 2004]; primary fibroblasts from embryo of knock-out mice, spontaneous immortalization, the mutant cells require methionine and glycine for growth, glycine auxotrophy, replacement of mehtionine by homocysteine results in much lower enzyme activity, metabolism overview [Patel 2003]; K56Q (inactivation of methenyltetrahydrofolate cyclohydrolase activity of bifunctional enzyme. Transfection with mutant enzyme rescues auxotrophy of enzyme-deficient fibroblasts, but only poorly. Rescued cells demonstrate a decrease in the ratio of incorporation of exogenous formate to serine) [Patel 2005]; enzyme deletion mutant, auxotroph for glycine [Patel 2005]; short hairpin RNAs (shRNAs) suppression of expression of Mthfd2 gene in E14 mouse embryonic stem cells (mESCs). Mthfd2 knockdown (KD) results in loss of typical stem cell morphology, with reduced alkaline phosphatase (AP) staining. The expression of pluripotency marker genes is downregulated and that of lineage marker genes upregulated, showing that Mthfd2 depletion results in differentiation of mESCs. Knockdown of Mthfd2 in another G4 mESC line shows results consistent with those in Mthfd2 KD E14 mESCs. Additionally, homozygous Mthfd2 knockout (KO) mESCs are characterized by the loss of typical mESC morphology, abnormal expression of marker genes, and compromised cell proliferation. Forced expression of Mthfd2 rescues the Mthfd2 KO-induced differentiation and compromised cell proliferation. In addition, MTHFD2 protein expression is gradually silenced during the differentiation of mESCs into embryoid bodies (EBs). Expression of Mthfd2 facilitates mouse induced pluripotent stem cells (iPSCs)induction, Mthfd2 promotes complete reprogramming of iPSCs and improves the quality of iPSCs. All iPSCs induced with Mthfd2 (OSKM2 iPSCs) show typical mESC-like morphology and express Oct4-driven GFP. Analysis of changes in the transcriptome due to suppression of Mthfd2. Mthfd2 depletion hinders DNA repair in mESCs [Yue 2020]
Subunits in Mus musculus: dimer [Moore 1974, Ragsdale 1984, Mackenzie 1988, Appling 1997]; dimer (2 * 34000, native bifunctional enzyme, associated with cyclohydrolase, SDS-PAGE) [Mejia 1986, Rios-Orlandi 1988, Belanger 1989]
Molecular weight in Mus musculus: 34000 Da (SDS-PAGE) [Mejia 1986, Mackenzie 1988]; 68000 Da (cross-linking with bis(sulfosuccinimidyl)suberate) [Mejia 1986]; 34000 Da (anti-NAD-dehydrogenase antiserum) [Mejia 1988]; 34000 Da [Rios-Orlandi 1988, Peri 1993, Mackenzie 1997]; 34000 Da (2 * 34000, native bifunctional enzyme, associated with cyclohydrolase, SDS-PAGE) [Belanger 1989]
Stability in Mus musculus: requires phosphate anions for stability [Rios-Orlandi 1988]
Cloning in Mus musculus: DNA sequencing [Mejia 1988]; isolation of cDNA and the gene encoding the murine cytoplasmic methylenetetrahydrofolate dehydrogenase-methenyltetrahydrofolate cyclohydrolase-formyltetrahydrofolate synthetase (DCS) [Mejia 1988, Patel 2002]; full-length cDNA clone encoding NAD-dependent dehydrogenase-cyclohydrolase [Belanger 1989]
Purification in Mus musculus: from ascites tumor cells [Mejia 1986, Mejia 1988, Belanger 1989, Yang 1993, Mackenzie 1997]
Application in Mus musculus: medicine (enzyme distribution suggests it can be useful as an oncodevelopmental marker) [Mejia 1985]; medicine [Smith 1990]
Names used in Mus musculus: methylenetetrahydrofolate dehydrogenase-methenyltetrahydrofolate cyclohydrolase [Mackenzie 1988, Mejia 1988, Rios-Orlandi 1988, Peri 1993, Patel 2002]; Mg2+/NAD-dependent methylenetetrahydrofolate dehydrogenase [Rios-Orlandi 1988]; NAD-dependent dehydrogenase-cyclohydrolase [Belanger 1989]; NMDMC [Peri 1993, Tremblay 1995, Di Pietro 2004, Patel 2003]; 5,10-methylenetetrahydrofolate reductase [Takeya 2003]; MTHFR [Takeya 2003]; methylenetetrahydrofolate dehydrogenase-cyclohydrolase [Di Pietro 2004, Patel 2003]; methyleneTHF dehydrogenase [Patel 2003]; methenyltetrahydrofolate cyclohydrolase [Yue 2020]; methylenetetrahydrofolate dehydrogenase (NAD+-dependent) [Yue 2020]; MTHFD2 [Yue 2020]

Protein in Escherichia coli: studied in [Zuo 2018]
Reaction and mechanism in Escherichia coli: 5,10-methylenetetrahydrofolate + NAD+ = 5,10-methenyltetrahydrofolate + NADH + H+ (the reaction catalyzed by Escherichia coli MTHFR can be divided into a reductive half-reaction and an oxidative half-reaction, respectively, in which the FAD cofactor acts as an intermediate electron acceptor and donor. The enzyme employs a ping-pong bi-bi kinetic mechanism, in which the release of NAD+, the product of the first half-reaction, precedes binding of the substrate CH2-H4folate in the second half-reaction. Rapid-reaction kinetic studies have established that the enzyme catalyzes these half-reactions at rates consistent with the observed rate of overall turnover. Proposed mechanism for the oxidative half-reaction, overview) [Zuo 2018]
Natural substrates and products in Escherichia coli: 5,10-methylenetetrahydrofolate + NAD+ <=> 5,10-methenyltetrahydrofolate + NADH + H+ [Zuo 2018]
Substrates and products in Escherichia coli: 5,10-methylenetetrahydrofolate + NAD+ <=> 5,10-methenyltetrahydrofolate + NADH + H+ (enzyme binding structure analysis, overview) [Zuo 2018]; the reaction catalyzed by Escherichia coli MTHFR can be divided into a reductive half-reaction and an oxidative half-reaction, respectively, in which the FAD cofactor acts as an intermediate electron acceptor and donor. For enzyme assay, menadione is used as an alternate electron acceptor, MTHFR oxidizes NADH to NAD+, and the reaction can be monitored at 343 nm by the decrease in NADH absorbance [Zuo 2018]
Cofactors in Escherichia coli: FAD (a flavoprotein, the FAD cofactor is bound in the center of the barrel with only the si face of the isoalloxazine ring exposed to solvent) [Zuo 2018]; preference for NADH over NADPH [Zuo 2018]; NAD+ [Zuo 2018]; NADH (enzyme binding structure analysis, overview) [Zuo 2018]
Inhibitors (-) in Escherichia coli: 5,10-methylenetetrahydrofolate (substrate inhibition of wild-type enzyme and mutant Q183E, no inhibition of mutant Q183A) [Zuo 2018]; menadione (substrate inhibition of wild-type enzyme and mutant Q183A, no inhibition of mutant Q183E) [Zuo 2018]; NADH (substrate inhibition) [Zuo 2018]
Ki in Escherichia coli: 0.0017 mM for NADH (pH 7.2, 25°C, recombinant wild-type, NADH-menadione oxidoreductase assay) [Zuo 2018]; 0.0032 mM for NADH (pH 7.2, 25°C, recombinant mutant Q183A, NADH-menadione oxidoreductase assay) [Zuo 2018]; 0.023 mM for NADH (pH 7.2, 25°C, recombinant mutant Q183E, NADH-menadione oxidoreductase assay) [Zuo 2018]; 0.054 mM for menadione (pH 7.2, 25°C, recombinant wild-type, NADH-menadione oxidoreductase assay) [Zuo 2018]; 0.061 mM for 5,10-methylenetetrahydrofolate (pH 7.2, 25°C, recombinant wild-type, NADH-CH2-H4folate oxidoreductase assay) [Zuo 2018]; 0.081 mM for menadione (pH 7.2, 25°C, recombinant mutant Q183A, NADH-menadione oxidoreductase assay) [Zuo 2018]; 0.094 mM for 5,10-methylenetetrahydrofolate (pH 7.2, 25°C, recombinant mutant Q183E, NADH-CH2-H4folate oxidoreductase assay) [Zuo 2018]
KM in Escherichia coli: Michaelis-Menten steady-state kinetic analysis, comparisons of half-reaction kinetics of wild-type and mutant enzymes [Zuo 2018]; 0.0004 mM for 5,10-methylenetetrahydrofolate (pH 7.2, 25°C, recombinant wild-type, NADH-CH2-H4folate oxidoreductase assay) [Zuo 2018]; 0.0035 mM for NADH (pH 7.2, 25°C, recombinant wild-type, NADH-CH2-H4folate oxidoreductase assay) [Zuo 2018]; 0.0066 mM for NADH (pH 7.2, 25°C, recombinant wild-type, NADH-CH2-H4folate oxidoreductase assay) [Zuo 2018]; 0.01 mM for NADH (pH 7.2, 25°C, recombinant mutant Q183E, NADH-CH2-H4folate oxidoreductase assay) [Zuo 2018]; 0.0151 mM for NADH (pH 7.2, 25°C, recombinant mutant Q183A, NADH-menadione oxidoreductase assay) [Zuo 2018]; 0.0204 mM for NADH (pH 7.2, 25°C, recombinant mutant Q183E, NADH-menadione oxidoreductase assay) [Zuo 2018]; 0.025 mM for NADH (pH 7.2, 25°C, recombinant wild-type, NADH-menadione oxidoreductase assay) [Zuo 2018]; 0.03 mM for 5,10-methylenetetrahydrofolate (pH 7.2, 25°C, recombinant wild-type, CH3-H4folate-menadione oxidoreductase assay) [Zuo 2018]; 0.108 mM for 5,10-methylenetetrahydrofolate (pH 7.2, 25°C, recombinant mutant Q183E, NADH-CH2-H4folate oxidoreductase assay) [Zuo 2018]; 0.115 mM for 5,10-methylenetetrahydrofolate (pH 7.2, 25°C, recombinant mutant Q183E, CH3-H4folate-menadione oxidoreductase assay) [Zuo 2018]; 0.29 mM for 5,10-methylenetetrahydrofolate (pH 7.2, 25°C, recombinant mutant Q183A, NADH-CH2-H4folate oxidoreductase assay) [Zuo 2018]; 0.29 mM for NADH (pH 7.2, 25°C, recombinant wild-type, NADH-CH2-H4folate oxidoreductase assay) [Zuo 2018]
kcat in Escherichia coli: 0.15 s-1 for 5,10-methylenetetrahydrofolate (pH 7.2, 25°C, recombinant wild-type, CH3-H4folate-menadione oxidoreductase assay) [Zuo 2018]; 0.29 s-1 for 5,10-methylenetetrahydrofolate (pH 7.2, 25°C, recombinant mutant Q183A, NADH-CH2-H4folate oxidoreductase assay) [Zuo 2018]; 0.29 s-1 for NADH (pH 7.2, 25°C, recombinant wild-type, NADH-CH2-H4folate oxidoreductase assay) [Zuo 2018]; 0.47 s-1 for 5,10-methylenetetrahydrofolate (pH 7.2, 25°C, recombinant wild-type, CH3-H4folate-menadione oxidoreductase assay) [Zuo 2018]; 2.2 s-1 for NADH (pH 7.2, 25°C, recombinant wild-type, NADH-CH2-H4folate oxidoreductase assay) [Zuo 2018]; 2.2 s-1 for 5,10-methylenetetrahydrofolate (pH 7.2, 25°C, recombinant wild-type, NADH-CH2-H4folate oxidoreductase assay) [Zuo 2018]; 2.7 s-1 for NADH (pH 7.2, 25°C, recombinant mutant Q183E, NADH-CH2-H4folate oxidoreductase assay) [Zuo 2018]; 2.7 s-1 for 5,10-methylenetetrahydrofolate (pH 7.2, 25°C, recombinant mutant Q183E, NADH-CH2-H4folate oxidoreductase assay) [Zuo 2018]; 14 s-1 for NADH (pH 7.2, 25°C, recombinant mutant Q183E, NADH-menadione oxidoreductase assay) [Zuo 2018]; 15.3 s-1 for NADH (pH 7.2, 25°C, recombinant mutant Q183A, NADH-menadione oxidoreductase assay) [Zuo 2018]; 18.2 s-1 for NADH (pH 7.2, 25°C, recombinant wild-type, NADH-menadione oxidoreductase assay) [Zuo 2018]
kcat/KM in Escherichia coli: 1.3 mM-1 s-1 for 5,10-methylenetetrahydrofolate (pH 7.2, 25°C, recombinant mutant Q183A, CH3-H4folate-menadione oxidoreductase assay) [Zuo 2018]; 15.67 mM-1 s-1 for 5,10-methylenetetrahydrofolate (pH 7.2, 25°C, recombinant wild-type, CH3-H4folate-menadione oxidoreductase assay) [Zuo 2018]; 686.3 mM-1 s-1 for NADH (pH 7.2, 25°C, recombinant mutant Q183A, NADH-menadione oxidoreductase assay) [Zuo 2018]; 728 mM-1 s-1 for NADH (pH 7.2, 25°C, recombinant wild-type, NADH-menadione oxidoreductase assay) [Zuo 2018]; 1013.3 mM-1 s-1 for NADH (pH 7.2, 25°C, recombinant mutant Q183E, NADH-menadione oxidoreductase assay) [Zuo 2018]
Function in Escherichia coli: evolution (the Escherichia coli enzyme differs from the characterized pig, human, and yeast MTHFRs (EC 1.5.1.5) in its preference for NADH over NADPH as substrate and by the absence of a regulatory domain. Structures of Ered(wild-type)-NADH and Eox(Glu28Gln)-CH3-H4folate complexes reveal that the ligands occupy partially overlapping sites at the si face of the FAD. Thus, the binding of one substrate to the enzyme prevents the binding of the other substrate, consistent with the ping-pong bi-bi kinetic mechanism. But the structures reveal that the active site conformations of NADH and CH3-H4folate are remarkably different) [Zuo 2018]; a role for residue glutamine 183 in the folate oxidative half-reaction of methylenetetrahydrofolate reductase from Escherichia coli. Residue Gln183 may participate in NADH binding, based on the hydrogen bonding interactions between the Gln side chain and the carboxamide of NADH observed in the X-ray structure [Zuo 2018]
Variants in Escherichia coli: Q183A (site-directed mutagenesis, the Gln183Ala variant exhibits a 6-10fold lower rate of folate reduction and bound CH2-H4folate with 7-fold lower affinity compared to wild-type enzyme. The oxidative half-reaction of the Gln183Ala mutant is considered reversible, and the enzyme can catalyze either of two half reactions involving folate: reduction of CH2-H4folate as part of the physiological oxidoreductase reaction or oxidation of CH3-H4folate as part of the CH3-H4folate-menadione oxidoreductase reaction, comparisons of half-reaction kinetics of wild-type and mutant enzymes) [Zuo 2018]; Q183E (site-directed mutagenesis, comparisons of half-reaction kinetics of wild-type and mutant enzymes, the Gln183Glu mutant displays catalytic constants within 3fold of the wild-type enzyme enzyme) [Zuo 2018]
Subunits in Escherichia coli: homotetramer (4 * 33000, beta8alpha8 barrel, SDS-PAGE) [Zuo 2018]
pH optimum in Escherichia coli: 7.2 (assay at) [Zuo 2018]
Temperature optimum in Escherichia coli: 25 °C (assay at) [Zuo 2018]
Cloning in Escherichia coli: recombinant expression of His-tagged wild-type and mutant enzymes in Escherichia coli strain AB1909 [Zuo 2018]
Purification in Escherichia coli: recombinant His-tagged wild-type and mutant enzymes from Escherichia coli strain AB1909 [Zuo 2018]
Names used in Escherichia coli: methylenetetrahydrofolate reductase [Zuo 2018]; MTHFR [Zuo 2018]

Protein in Mycolicibacterium smegmatis: MSMEG_6596 (A0R6M0), MSMEG_6649 (A0R6S0) [Sah 2020]
Natural substrates and products in Mycolicibacterium smegmatis: 5,10-methenyltetrahydrofolate + NADH + H+ => 5,10-methylenetetrahydrofolate + NAD+ [Sah 2020]
Substrates and products in Mycolicibacterium smegmatis: identification of the reaction product of MSMEG_6596 by LC-MS/MS [Sah 2020]; identification of the reaction product of MSMEG_6649 by LC-MS/MS [Sah 2020]
Cofactors in Mycolicibacterium smegmatis: MSMEG_6596 is a monomeric protein and lacks flavin coenzyme. No activity with NADP(H) [Sah 2020]; MSMEG_6649 is a monomeric protein and lacks flavin coenzyme. No activity with NADP(H) [Sah 2020]; NAD+ [Sah 2020]; NADH [Sah 2020]
KM in Mycolicibacterium smegmatis: 0.0325 mM for NADH (pH 7.6, 22°C) [Sah 2020]; 0.0632 mM for 5,10-methenyltetrahydrofolate (pH 7.6, 22°C) [Sah 2020]; 0.108 mM for NADH (pH 7.6, 22°C) [Sah 2020]; 0.145 mM for 5,10-methenyltetrahydrofolate (pH 7.6, 22°C) [Sah 2020]
kcat in Mycolicibacterium smegmatis: 0.688 s-1 for 5,10-methenyltetrahydrofolate (pH 7.6, 22°C) [Sah 2020]; 1.322 s-1 for NADH (pH 7.6, 22°C) [Sah 2020]; 4.063 s-1 for 5,10-methenyltetrahydrofolate (pH 7.6, 22°C) [Sah 2020]; 6.095 s-1 for NADH (pH 7.6, 22°C) [Sah 2020]
kcat/KM in Mycolicibacterium smegmatis: 4.75 mM-1 s-1 for 5,10-methenyltetrahydrofolate (pH 7.6, 22°C) [Sah 2020]; 12.24 mM-1 s-1 for NADH (pH 7.6, 22°C) [Sah 2020]; 64.29 mM-1 s-1 for 5,10-methenyltetrahydrofolate (pH 7.6, 22°C) [Sah 2020]; 94.68 mM-1 s-1 for NADH (pH 7.6, 22°C) [Sah 2020]
Function in Mycolicibacterium smegmatis: malfunction (the Mycobacterium smegmatis DELTAmsmeg_6596 strain is partially auxotrophic for methionine and grows only poorly without methionine or without being complemented with a functional copy of MTHFR1 or MTHFR2. Furthermore, the DELTAmsmeg_6596 strain is more sensitive to folate pathway inhibitors (sulfachloropyridazine, p-aminosalicylic acid, sulfamethoxazole, and trimethoprim)) [Sah 2020]; physiological function (MTHFR/MetF is an essential enzyme in a one-carbon metabolic pathway for de novo biosynthesis of methionine. In Mycobacterium smegmatis, the catalytic efficiency (kcat/Km) in vitro of MSMEG_6596 (MTHFR1) for 5,10-CH2-THF and NADH is 13.5 and 15.3fold higher than that of MSMEG_6649 (MTHFR2). Thus, MSMEG_6596 is the major MTHFR. This interpretation is further supported by better rescue of the Escherichia coli DELTAmthfr mutant strain by MTHFR1 than by MTHFR2. The isozymes MTHFR1 and MTHFR2 are two noncanonical MTHFR proteins that are monomeric and lack flavin coenzyme. Both MTHFR1 and MTHFR2 are involved in de novo methionine biosynthesis and required for antifolate resistance in mycobacteria. MTHFR activity is required during stress from folate pathway inhibitors. The expression of MSMEG_6596 restores maximum resistance or growth, followed by MSMEG_6649, providing antifolate resistance to Mycobacterium smegmatis) [Sah 2020]
Variants in Mycolicibacterium smegmatis: construction of the Mycobacterium smegmatis DELTAmsmeg_6596 strain. The mutant is partially auxotrophic for methionine and grows only poorly without methionine or without being complemented with a functional copy of MTHFR1 or MTHFR2. Furthermore, the DELTAmsmeg_6596 strain is more sensitive to folate pathway inhibitors (sulfachloropyridazine, p-aminosalicylic acid, sulfamethoxazole, and trimethoprim) [Sah 2020]
Subunits in Mycolicibacterium smegmatis: monomer (MSMEG_6596 is a monomeric protein and lacks flavin coenzyme) [Sah 2020]; monomer (MSMEG_6649 is a monomeric protein and lacks flavin coenzyme) [Sah 2020]
pH optimum in Mycolicibacterium smegmatis: 7.6 (assay at) [Sah 2020]
Temperature optimum in Mycolicibacterium smegmatis: 22 °C (assay at room temperature) [Sah 2020]
Cloning in Mycolicibacterium smegmatis: gene MSMEG_6596, DNA and amino acid sequence determination and analysis, sequence comparisons [Sah 2020]; gene MSMEG_6649, DNA and amino acid sequence determination and analysis, sequence comparisons [Sah 2020]
Names used in Mycolicibacterium smegmatis: MSMEG_6596 [Sah 2020]; MSMEG_6649 [Sah 2020]; MTHFR [Sah 2020]; MTHFR1 [Sah 2020]; MTHFR2 [Sah 2020]; NADH-oxidizing methylenetetrahydrofolate reductase [Sah 2020]

Protein in Saccharomyces cerevisiae: yeast [Moore 1974, Ragsdale 1984, Mackenzie 1988, Barlowe 1990, Yang 1993, Monzingo 1996, Appling 1997]; studied in [Mackenzie 1997, Di Pietro 2002]
Natural substrates and products in Saccharomyces cerevisiae: L-5,10-methenyl-tetrahydrofolate + NADH <=> L-5,10-methylenetetrahydrofolate + NAD+ [Moore 1974, Ragsdale 1984, Mackenzie 1988, Barlowe 1990, Yang 1993, Monzingo 1996, Appling 1997, Mackenzie 1997, Di Pietro 2002]; L-5,10-methylenetetrahydrofolate + NAD+ <=> 5,10-methenyl-tetrahydrofolate + NADH [Moore 1974, Ragsdale 1984, Mackenzie 1988, Barlowe 1990, Yang 1993, Monzingo 1996, Appling 1997, Mackenzie 1997, Di Pietro 2002]
Substrates and products in Saccharomyces cerevisiae: contains 2 enzymes, monofunctional NAD+ dependent dehydrogenase EC1.5.1.15 and trifunctional NADP+ dependent dehydrogenase, EC1.5.1.5 [Appling 1997]
Cofactors in Saccharomyces cerevisiae: NAD+ [Moore 1974, Ragsdale 1984, Mackenzie 1988, Barlowe 1990, Yang 1993, Appling 1997]
KM in Saccharomyces cerevisiae: 0.06 mM for L-5,10-methylenetetrahydrofolate [Barlowe 1990]; 1.6 mM for NAD+ [Barlowe 1990]
Specific activity in Saccharomyces cerevisiae: 5.4 µmol/min/mg [Barlowe 1990]; 27 µmol/min/mg [Barlowe 1990]; 5.38 µmol/min/mg [Appling 1997]
Localisation in Saccharomyces cerevisiae: cytoplasm [Mackenzie 1988, Barlowe 1990, Appling 1997, Mackenzie 1997]; cytosol [Mackenzie 1988, Barlowe 1990, Yang 1993]; mitochondrion [Yang 1993, Appling 1997, Mackenzie 1997, Di Pietro 2002]
Subunits in Saccharomyces cerevisiae: dimer [Moore 1974, Ragsdale 1984, Mackenzie 1988]; dimer (2 * 36125, electrospray ionization-mass spectrometry) [Appling 1997]
Molecular weight in Saccharomyces cerevisiae: 33000-38000 Da (SDS-PAGE) [Barlowe 1990]; 64000 Da (gel filtration) [Barlowe 1990, Appling 1997]; 36000 Da [Monzingo 1996]; 33000-38000 Da [Appling 1997]; 36125 Da (2 * 36125, electrospray ionization-mass spectrometry) [Appling 1997]
pH optimum in Saccharomyces cerevisiae: 8 (enzyme activity decreases approximately 2fold at pH 7.0 or pH 9.0) [Barlowe 1990]
pH range in Saccharomyces cerevisiae: 6-10 [Barlowe 1990]
pH stability in Saccharomyces cerevisiae: 8 (enzyme activity decreases approximately 2fold at pH 7.0 or pH 9.0) [Barlowe 1990]
Storage in Saccharomyces cerevisiae: 4°C, enzyme activity is stable for several weeks after storage in the final elution buffer [Barlowe 1990]
Crystal structure in Saccharomyces cerevisiae: protein crystallized from 7% PEG 8000 in 50 mM Tris-HCl, pH 8.2 at 4°C in both hanging and sitting drop conditions, space group P4212 with cell constants a/b/c 75.9/75,9/160.0 A, crystals diffract to 2.9 A resolution, crystals form as tetragonal bipyramids and may grow as large as 0.45 mm on a side [Monzingo 1996]
Cloning in Saccharomyces cerevisiae: yeast gene MTD1 cloned and sequenced [Appling 1997]
Purification in Saccharomyces cerevisiae: native enzyme from yeast as well as recombinant yest enzyme expressed in Escherichia coli [Appling 1997]
Names used in Saccharomyces cerevisiae: MTD [Monzingo 1996]

Protein in Rattus norvegicus: rat, Sprague-Dawley [Mejia 1985]; studied in [Barlowe 1990, Peri 1993]; Fischer; rat, Sprague-Dawley [Smith 1990]
Natural substrates and products in Rattus norvegicus: L-5,10-methenyl-tetrahydrofolate + NADH <=> L-5,10-methylenetetrahydrofolate + NAD+ [Mejia 1985, Barlowe 1990, Smith 1990, Peri 1993]; L-5,10-methylenetetrahydrofolate + NAD+ <=> 5,10-methenyl-tetrahydrofolate + NADH [Mejia 1985, Barlowe 1990, Smith 1990, Peri 1993]
Specific activity in Rattus norvegicus: 0.0012 µmol/min/mg (fetal rat) [Mejia 1985]; 0.0003 µmol/min/mg (RLE cells and RLE cells virus J5 v-myc oncogene-transformed) [Smith 1990]; 0.0006 µmol/min/mg (RLE cells, virus 3611.MSV v-raf oncogene-transformed) [Smith 1990]; 0.0012 µmol/min/mg (RLE cells, spontaneous oncogene transformed) [Smith 1990]; 0.0014 µmol/min/mg (adrenal medulla) [Smith 1990]; 0.0015 µmol/min/mg (RLE cells, aflatoxin oncogene-transformed) [Smith 1990]; 0.002 µmol/min/mg (RLE cells, virus pRNR16 v-Ha-ras oncogene-transformed) [Smith 1990]; 0.0021 µmol/min/mg (RLE cells, virus J2 v-raf/v-myc oncogene-transformed) [Smith 1990]; 0.0052 µmol/min/mg (adrenal cortex) [Smith 1990]; 0.0058 µmol/min/mg (whole adrenal) [Smith 1990]
Source tissue in Rattus norvegicus: bone marrow [Mejia 1985, Smith 1990, Peri 1993]; fetus [Mejia 1985]; liver (embryonic liver) [Mejia 1985]; spleen [Mejia 1985]; thymus [Mejia 1985]; adrenal cortex [Smith 1990, Peri 1993]; adrenal medulla [Smith 1990]; epithelium [Smith 1990]; liver [Smith 1990]
Application in Rattus norvegicus: medicine (enzyme distribution suggests it can be useful as an oncodevelopmental marker) [Mejia 1985]; medicine (NAD+ dependent isoenzyme is genuinely tumor-specific, it may provide a novel therapeutic target for cancer therapy and/or an important diagnostic tool) [Smith 1990]

Protein in Acetobacterium woodii: studied in [Ragsdale 1984, Mejia 1986, Barlowe 1990, Monzingo 1996, Appling 1997]
Natural substrates and products in Acetobacterium woodii: L-5,10-methenyl-tetrahydrofolate + NADH <=> L-5,10-methylenetetrahydrofolate + NAD+ (physiological direction in most organisms is the forward rection, in the acetogens the reverse reaction is the physiologically important one) [Ragsdale 1984]; L-5,10-methylenetetrahydrofolate + NAD+ <=> 5,10-methenyl-tetrahydrofolate + NADH [Ragsdale 1984, Mejia 1986, Barlowe 1990, Monzingo 1996, Appling 1997]; L-5,10-methenyl-tetrahydrofolate + NADH <=> L-5,10-methylenetetrahydrofolate + NAD+ [Mejia 1986, Barlowe 1990, Monzingo 1996, Appling 1997]
Substrates and products in Acetobacterium woodii: L-5,10-methenyl-tetrahydrofolate + NADH <=> L-5,10-methylenetetrahydrofolate + NAD+ [Ragsdale 1984]
Cofactors in Acetobacterium woodii: NAD+ [Ragsdale 1984, Mejia 1986, Barlowe 1990, Appling 1997]
Activators (+) in Acetobacterium woodii: dithiothreitol [Ragsdale 1984]
Inhibitors (-) in Acetobacterium woodii: Zn2+ [Ragsdale 1984]
KM in Acetobacterium woodii: 0.26 mM for L-5,10-methylenetetrahydrofolate [Ragsdale 1984]; 1 mM for 5,10-methenyltetrahydrofolate [Ragsdale 1984]; 2 mM for NADH [Ragsdale 1984]; 4 mM for NAD+ [Ragsdale 1984]
kcat in Acetobacterium woodii: 1.58 s-1 for L-5,10-methenyltetrahydrofolate [Ragsdale 1984]; 1.63 s-1 for L-5,10-methylenetetrahydrofolate [Ragsdale 1984]
Specific activity in Acetobacterium woodii: 670 µmol/min/mg [Ragsdale 1984]
Subunits in Acetobacterium woodii: dimer (2 * 26300, amino acid analysis) [Ragsdale 1984]; dimer (2 * 26900, SDS-PAGE) [Ragsdale 1984]; dimer [Mejia 1986, Appling 1997]
Molecular weight in Acetobacterium woodii: 26300 Da (2 * 26300, amino acid analysis) [Ragsdale 1984]; 26900 Da (2 * 26900, SDS-PAGE) [Ragsdale 1984]; 55000 Da (purified enzyme, gel filtration) [Ragsdale 1984]; 58000 Da (gel filtration) [Ragsdale 1984]; 69000 Da (gel filtration) [Ragsdale 1984]
Oxidation stability in Acetobacterium woodii: oxygen-labile [Ragsdale 1984]

Protein in Clostridium formicaceticum: strain ATCC 23439 [Moore 1974]; studied in [Ragsdale 1984, Mejia 1986, Barlowe 1990, Appling 1997]
Natural substrates and products in Clostridium formicaceticum: L-5,10-methenyl-tetrahydrofolate + NADH <=> L-5,10-methylenetetrahydrofolate + NAD+ [Moore 1974, Mejia 1986, Barlowe 1990, Appling 1997]; L-5,10-methylenetetrahydrofolate + NAD+ <=> 5,10-methenyl-tetrahydrofolate + NADH [Moore 1974, Ragsdale 1984, Mejia 1986, Barlowe 1990, Appling 1997]; L-5,10-methenyl-tetrahydrofolate + NADH <=> L-5,10-methylenetetrahydrofolate + NAD+ (physiological direction in most organisms is the forward rection, in the acetogens the reverse reaction is the physiologically important one) [Ragsdale 1984]
Substrates and products in Clostridium formicaceticum: active only with L-5,10-methylenetetrahydrofolate, the L-isomer does not affect the reaction [Moore 1974]; L-5,10-methenyl-tetrahydrofolate + NADH <=> L-5,10-methylenetetrahydrofolate + NAD+ [Ragsdale 1984]
Cofactors in Clostridium formicaceticum: NAD+ (specific for NAD+, no activity with NADP+) [Moore 1974]; NAD+ [Ragsdale 1984, Mejia 1986, Barlowe 1990, Appling 1997]
KM in Clostridium formicaceticum: 0.066 mM for L-5,10-methylenetetrahydrofolate [Moore 1974]; 0.79 mM for NAD+ [Moore 1974]
Specific activity in Clostridium formicaceticum: 1400 µmol/min/mg [Moore 1974]
Subunits in Clostridium formicaceticum: dimer (2 * 32000, SDS-PAGE) [Moore 1974]; dimer [Ragsdale 1984, Mejia 1986, Appling 1997]
Molecular weight in Clostridium formicaceticum: 32000 Da (SDS-PAGE) [Moore 1974]; 60000 Da (sedimentation equilibrium centrifugation) [Moore 1974]
Temperature optimum in Clostridium formicaceticum: 45 °C (activity increases to the optimum, above 45°C the enzyme begins to denature) [Moore 1974]
Thermal stability in Clostridium formicaceticum: 50 °C (stable for 30 min at temperatures below, loses 25% of its activity during incubation) [Moore 1974]
Storage in Clostridium formicaceticum: 4°C, can be stored dissolved in 0.1 M potassium maleate, pH 7.0 for at least 1 month without significant loss of activity [Moore 1974]

References:
[Moore 1974] Moore, M.R.; O'Brien, W.E.; Ljungdahl, L.G. Purification and characterisation of nicotinamide adenine dinucleotide-dependent methylenetetrahydrofolate dehydrogenase from Clostridium formicoaceticum (1974), J. Biol. Chem., 249, 5250-5253.
[Ragsdale 1984] Ragsdale, S.W.; Ljungdahl, L.G. Purification and properties of NAD-dependent 5,10-methylenetetrahydrofolate dehydrogenase from Acetobacterium woodii (1984), J. Biol. Chem., 259, 3499-3503.
[Mejia 1985] Mejia, N.; Mackenzie, R.E. NAD-dependent methylenetetrahydrofolate dehydrogenase is expressed by immortal cells (1985), J. Biol. Chem., 260, 14616-14620.
[Mejia 1986] Mejia, N.; Rios-Orlandi, E.M.; Mackenzie, R.E. NAD-dependent methylenetetrahydrofolate dehydrogenase-methenyltetrahydrofolate cyclohydrolase from ascites tumor cells. Purification and properties (1986), J. Biol. Chem., 261, 9509-9513.
[Mackenzie 1988] Mackenzie, R.E.; Mejia, N.; Yang, X.M. Methylenetetrahydrofolate dehydrogenases in normal and transformed mammalian cells (1988), Adv. Enzyme Regul., 27, 31-39.
[Mejia 1988] Mejia, N.; Mackenzie, R.E. NAD-dependent methylenetetrahydrofolate dehydrogenase-methenyltetrahydrofolate cyclohydrolase in transformed cells is a mitochondrial enzyme (1988), Biochem. Biophys. Res. Commun., 155, 1-6.
[Rios-Orlandi 1988] Rios-Orlandi, E.M.; Mackenzie, R.E. The activities of the NAD-dependent methylenetetrahydrofolate dehydrogenase-methenyltetrahydrofolate cyclohydrolase from ascites tumor cells are kinetically independent (1988), J. Biol. Chem., 263, 4662-4667.
[Belanger 1989] Belanger, C.; Mackenzie, R.E. Isolation and characterization of cDNA clones encoding the murine NAD-dependent methylenetetrahydrofolate dehydrogenase-methenyltetrahydrofolate cyclohydrolase (1989), J. Biol. Chem., 264, 4837-4843.
[Barlowe 1990] Barlowe, C.K.; Appling, D.R. Isolation and characterization of a novel eukaryotic monofunctional NAD+-dependent 5,10-methylenetetrahydrofolate dehydrogenase (1990), Biochemistry, 29, 7089-7094.
[Smith 1990] Smith, G.K.; Banks, S.D.; Monaco, T.J.; Rigual, R.; Duch, D.S.; Mullin, R.J.; Huber, B.E. Activity of an NAD-dependent 5,10-methylenetetrahydrofolate dehydrogenase in normal tissue, neoplastic cells, and oncogene-transformed cells (1990), Arch. Biochem. Biophys., 283, 367-371.
[Peri 1993] Peri, K.G.; Mackenzie, R.E. NAD(+)-dependent methylenetetrahydrofolate dehydrogenase-cyclohydrolase: detection of the mRNA in normal murine tissues and transcriptional regulation of the gene in cell lines (1993), Biochim. Biophys. Acta, 1171, 281-287.
[Yang 1993] Yang, X.M.; Mackenzie, R.E. NAD-dependent methylenetetrahydrofolate dehydrogenase-methenyltetrahydrofolate cyclohydrolase is the mammalian homolog of the mitochondrial enzyme encoded by the yeast MIS1 gene (1993), Biochemistry, 32, 11118-11123.
[Tremblay 1995] Tremblay, G.B.; Sohi, S.S.; Retnakaran, A.; Mackenzie, R.E. NAD-dependent methylenetetrahydrofolate dehydrogenase-methenyltetrahydrofolate cyclohydrolase is targeted to the cytoplasm in insect cell lines (1995), FEBS Lett., 368, 177-182.
[Monzingo 1996] Monzingo, A.F.; West, M.G.; Schelp, E.; Appling, D.R.; Robertus, J.D. Crystallization of the NAD-dependent 5,10-methylenetetrahydrofolate dehydrogenase from Saccharomyces cerevisiae (1996), Proteins, 26, 481-482.
[Appling 1997] Appling, D.R.; West, M.G. Monofunctional NAD-dependent 5,10-methylenetetrahydrofolate dehydrogenase from Saccharomyces cerevisiae (1997), Methods Enzymol., 281, 178-188.
[Mackenzie 1997] Mackenzie, R.E. Mitochondrial NAD-dependent methylenetetrahydrofolate dehydrogenase-methenyltetrahydrofolate cyclohydrolase (1997), Methods Enzymol., 281, 171-177.
[Di Pietro 2002] Di Pietro, E.; Sirois, J.; Trenblay, M.L.; Mackenzie, R.E. Mitochondrial NAD-dependent methylenetetrahydrofolate dehydrogenase-methenyltetrahydrofolate cyclohydrolase is essential for embryonic development (2002), Mol. Cell. Biol., 22, 4158-4166.
[Patel 2002] Patel, H.; Christensen, K.E.; Mejia, N.; Mackenzie, R.E. Mammalian mitochondrial methylenetetrahydrofolate dehydrogenase-cyclohydrolase (2002), Arch. Biochem. Biophys., 403, 145-148.
[Takeya 2003] Takeya, C.; Esumi, M.; Shiroishi, T.; Hishida, R.; Yamamoto, T. Multiple single-nucleotide polymorphisms in the methylenetetrahydrofolate reductase and its truncated pseudogene of 23 inbred strains of mice (2003), Biochem. Biophys. Res. Commun., 312, 480-486.
[Di Pietro 2004] Di Pietro, E.; Wang, X.L.; MacKenzie, R.E. The expression of mitochondrial methylenetetrahydrofolate dehydrogenase-cyclohydrolase supports a role in rapid cell growth (2004), Biochim. Biophys. Acta, 1674, 78-84.
[Patel 2003] Patel, H.; Pietro, E.D.; MacKenzie, R.E. Mammalian fibroblasts lacking mitochondrial NAD+-dependent methylenetetrahydrofolate dehydrogenase-cyclohydrolase are glycine auxotrophs (2003), J. Biol. Chem., 278, 19436-19441.
[Patel 2005] Patel, H.; Di Pietro, E.; Mejia, N.; MacKenzie, R.E. NAD- and NADP-dependent mitochondrially targeted methylenetetrahydrofolate dehydrogenase-cyclohydrolases can rescue mthfd2 null fibroblasts (2005), Arch. Biochem. Biophys., 442, 133-139.
[Zuo 2018] Zuo, C.; Jolly, A.L.; Nikolova, A.P.; Satzer, D.I.; Cao, S.; Sanchez, J.S.; Ballou, D.P.; Trimmer, E.E. A role for glutamine 183 in the folate oxidative half-reaction of methylenetetrahydrofolate reductase from Escherichia coli (2018), Arch. Biochem. Biophys., 642, 63-74 .
[Sah 2020] Sah, S.; Lahry, K.; Talwar, C.; Singh, S.; Varshney, U. Monomeric NADH-oxidizing methylenetetrahydrofolate reductases from Mycobacterium smegmatis lack flavin coenzyme (2020), J. Bacteriol., 202, e00709-19 .
[Yue 2020] Yue, L.; Pei, Y.; Zhong, L.; Yang, H.; Wang, Y.; Zhang, W.; Chen, N.; Zhu, Q.; Gao, J.; Zhi, M.; Wen, B.; Zhang, S.; Xiang, J.; Wei, Q.; Liang, H.; Cao, S.; Lou, H.; Chen, Z.; Han, J. Mthfd2 modulates mitochondrial function and DNA repair to maintain the pluripotency of mouse stem cells (2020), Stem Cell Reports, 15, 529-545 .